E3 ubiquitin ligase: rag1 (recombination activating 1)
Species: Danio rerio
Database: UbiBrowser, known E3 ligase substrates
Description: E3 family: RING

Substrates (2):
- zgc:113984 (zgc:113984): PMID 22199232
- h3f3a: PMID 22199232
